PsrA regulon
Laribacter hongkongensis HLHK9, RegPrecise 3

Biological process: Fatty acid degradation
Effector: Oleate
Regulator family: TetR
Regulator locus tag: LHK_01607
Regulog: PsrA - Various betaproteobacteria
Regulator type: Transcription factor
Regulation mode: repressor
Size: 16 genes in 12 operons
Method: comparative genomics reconstruction; positions are relative to the first gene's start codon

Regulated operons:
Operon etfB-etfA-acdH2
  Site: ATTCAAACGACTGTTTGAAG at -187 (score 6.1)
  etfB (LHK_02913): Electron transfer flavoprotein, beta subunit
  etfA (LHK_02912): Electron transfer flavoprotein, alpha subunit
  acdH2 (LHK_02910): Acyl-CoA dehydrogenase (EC 1.3.99.3)
Operon LHK_02384
  Site: GTTCAAACGATCGTTTTATT at -88 (score 5.8)
  LHK_02384: probable acyl-CoA-binding protein
Operon acdH
  Sites: ATCCAAACATTCGTTTGAAA at -54 (score 6); TTTCAAACGGTCGTTTAACC at -21 (score 5.5)
  acdH (LHK_02264): Probable acyl-CoA dehydrogenase
Operon fabF
  Site: AGGCAAACGCCCGTTTGACA at -90 (score 5.4)
  fabF (LHK_00568): 3-oxoacyl-[acyl-carrier-protein] synthase, KASII (EC 2.3.1.41)
Operon scp
  Site: TATCAAACACTCGTTTGATA at -40 (score 5.8)
  scp (LHK_02406): SCP-2 sterol transfer family
Operon fadH
  Site: AATCAAACGGTCGTTTGACA at 43 (score 6)
  fadH (LHK_00049): 2,4-dienoyl-CoA reductase [NADPH] (EC 1.3.1.34)
Operon LHK_00066
  Site: ATTCAAACAGTCGTTTGATG at -68 (score 5.9)
  LHK_00066: Putative enoyl-CoA hydratase
Operon fadD
  Site: AATCAAACGACCGTTTGGCT at -107 (score 5.6)
  fadD (LHK_01931): Long-chain-fatty-acid--CoA ligase (EC 6.2.1.3)
Operon LHK_02202
  Site: TTTCAAACGATCGTTTGCTT at -22 (score 5.6)
  LHK_02202: hypothetical protein
Operon fadL-acdB-acdA
  Sites: TATAAAACGGCTGTTTGAAA at -142 (score 5.6); TCTCAAACGATCGTTTGCCT at -63 (score 4.9)
  fadL (LHK_01608): Long-chain fatty acid transport protein
  acdB (LHK_01609): Enoyl-CoA hydratase (EC 4.2.1.17) / 3,2-trans-enoyl-CoA isomerase (EC 5.3.3.8) / 3-hydroxyacyl-CoA dehydrogenase (EC 1.1.1.35)
  acdA (LHK_01610): 3-ketoacyl-CoA thiolase (EC 2.3.1.16) @ Acetyl-CoA acetyltransferase (EC 2.3.1.9)
Operon psrA
  Sites: ATTAAAACGTAAGTTTCAAA at -38 (score 5.4); TTTCAAACAACTGTTTGGAT at -25 (score 5.6)
  psrA (LHK_01607): Predicted transcriptional regulator for fatty acid degradation PsrA, TetR family
Operon etfD
  Site: ATTCAAACGGCCGTTTGACG at -97 (score 5.9)
  etfD (LHK_02892): Electron transfer flavoprotein-ubiquinone oxidoreductase (EC 1.5.5.1)
